Pathway figure: Metabolic pathway of acetylsalicylic acid
Paper: Salicylic acid supplementation for broiler chickens under heat stress. Rawad W. Sweidan, et al. Open Vet J. 2025 Nov;15(11). PMC12861445, F1
